Pathway figure: Comparative analysis of melatonin biosynthetic pathways in animals and plants highlights distinct enzymatic processes
Paper: Role of Neurotransmitters (Biomediators) in Plant Responses to Stress. Zahra Dehghanian, et al. Plants (Basel). 2024 Nov;13(22). PMC11597453, F5

Caption: Comparative analysis of melatonin biosynthetic pathways in animals and plants highlights distinct enzymatic processes. TPH: tryptophan hydroxylase; AAAD: aromatic amino acid decarboxylase; SNAT: serotonin N-acetyltransferase; ASMT: N-acetylserotonin O-methyltransferase; TDC: tryptophan decarboxylase; T5H: tryptamine 5-hydroxylase; CAMT: caffeic acid O-methyltransferase. Color Coding (Black: enzymes that are present only in animals, Orange: enzymes that are present only in plants, Red: enzymes that are found in both animals and plants (Adapted from Tan et al. [159])
